A KEGG ortholog group

[Pathways]
* Two-component system (map02020)

[Functional classification]
* KEGG Orthology (KO) > Brite Hierarchies > Protein families: metabolism > Protein kinases
* KEGG Orthology (KO) > Brite Hierarchies > Protein families: signaling and cellular processes > Two-component system
* Enzymes > 2. Transferases > 2.7  Transferring phosphorus-containing groups > 2.7.13  Protein-histidine kinases > 2.7.13.3  histidine kinase
* Protein kinases > Histidine kinases > NarL family
* Two-component system > NarL family > LiaS-LiaR (cell wall stress response)

The ortholog described above: two-component system, NarL family, sensor histidine kinase LiaS
KEGG ortholog K11617
Symbol: liaS
EC: 2.7.13.3

[Genes in model organisms]
* Bacillus subtilis subsp. subtilis 168: liaS

[Cross-references]
* COG: COG4585
* GO: 0000155

[References]
* Mascher T et al. Antibiotic-inducible promoter regulated by the cell envelope stress-sensing two-component system LiaRS of Bacillus subtilis. Antimicrob Agents Chemother 48:2888-96 (2004) PMID:15273097 [Bacillus]
* Hyyrylainen HL et al. Transcriptome analysis of the secretion stress response of Bacillus subtilis. Appl Microbiol Biotechnol 67:389-96 (2005) PMID:15856219 [Bacillus]
